Sulfolactosyl ceramide (d18:1(4E))

SwissLipids class SLM:000389681.
Abbreviation: SulfoLacCer(d18:1(4E))
Synonyms: N-acyl-beta-D-(3-O-sulfo)-galactosyl-(1->4)-beta-D-glucosyl-(1->1)-sphing-4-enine
Parent class: Dihexosyl ceramide; beta-D-3-sulfogalactosyl-(1->4)-beta-D-glucosyl-(11')-ceramide
Formula: C31H55NO16SR
SMILES: CCCCCCCCCCCCC\C=C\[C@@H](O)[C@H](CO[C@@H]1O[C@H](CO)[C@@H](O[C@@H]2O[C@H](CO)[C@H](O)[C@H](OS([O-])(=O)=O)[C@H]2O)[C@H](O)[C@H]1O)NC([*])=O
ChEBI: CHEBI:78426
Lipid structures in the class: 85
PMIDs: 8830034

Lactosyl ceramide (d18:1(4E)) + 3'-phosphoadenosine-5'-phosphosulfate => Sulfolactosyl ceramide (d18:1(4E)) + adenosine 3',5'-bisphosphate + H+ (RHEA:41737), catalysed by GAL3ST1 (Homo sapiens)
Proteins acting on it or on its members in Homo sapiens (Human): GAL3ST1 (Galactosylceramide sulfotransferase)